N-succinyl-L-diaminopimelate desuccinylase (Succinyl-diaminopimelate desuccinylase, dapE, UniProt P0AED7)

Organism: Escherichia coli K-12
EC: 3.5.1.18
Copies in the complex: 4

Reactions catalysed
N-Succinyl-L,L-2,6-diaminopimelate + Water => Succinic acid + L,L-diaminopimelate

Function
Involved in metallopeptidase activity. Catalyzes the hydrolysis of N-succinyl-L,L- diaminopimelic acid (SDAP), forming succinate and LL-2,6- diaminoheptanedioate (DAP), an intermediate involved in the bacterial biosynthesis of lysine and meso-diaminopimelic acid, an essential component of bacterial cell walls.